The Notch signaling pathway
The Notch inhibitor cowanin accelerates nicastrin degradation. Midori A. Arai, et al. Sci Rep. 2018;8:5376. PMC5876388, F1

The Notch signaling pathway. Interaction between Notch and Delta or Jagged that exist on the surface of signal-sending cells triggers the cleavage of Notch protein by ADAM/TACE metalloproteases and γ-secretase to produce NICD. NICD moves to the nucleus to forms a heterotrimer with RBP-J and MAML to enhance transcription of target genes, such as HES1 and HES5. NICD: Notch intracellular domain, MAML: mastermind-like protein (co-activator), HES1: hairy and enhancer of split 1, HES5: hairy and enhancer of split 5.

Candidate Homo sapiens genes, from OCR of the figure and alias matching: NOTCH2, HES1, NOTCH3, RBPJ, HES5, NOTCH4, NOTCH1
